tRNA-specific adenosine deaminase (tadA, b2559, UniProt P68398)

Organism: Escherichia coli K-12 MG1655
EC: 3.5.4.33
Location: Cytoplasmic
General function: Energy production and conversion
Specific function: Deaminates adenosine-34 to inosine in tRNA-Arg2. Mutation in this protein makes E.coli resistant to the toxic proteins encoded by the gef gene family. Essential for cell viability

Reactions
Water + Adenosine => Ammonia + Inosine (R01560; PMID 22102590)
Water <=> Ammonia (R10223)

Metabolites
Adenosine; Ammonia; Inosine; Water

Gene Ontology
Function: binding; catalytic activity; cation binding; hydrolase activity; ion binding; metal ion binding; transition metal ion binding; zinc ion binding

References
PMID 9278503, PMID 16738553, PMID 1602968, PMID 12110595